Curated chemical-gene interactions, Comparative Toxicogenomics Database
Organism: Mus musculus

Effects on cell and tissue processes:
- [bisphenol A affects glycolate metabolic process] which results in decreased abundance of the compound, in Placenta (PMID 32071231)
- [bisphenol S affects glycolate metabolic process] which results in decreased abundance of the compound, in Placenta (PMID 32071231)

Compound: glycolic acid (MeSH C031149)
